MNXR101292: Alpha-1,3-mannosyl-glycoprotein 4-beta-N-acetylglucosaminyltransferase

Reaction: UDP (MNXM1102128) + ((N-acetyl-D-glucosaminyl)3-(alpha-D-mannosyl)2-beta-D-mannosyl-diacetylchitobiosyl)-L-asparagine (protein) (MNXM9347) = UDP-N-acetyl-alpha-D-glucosamine (MNXM1104529) + ((N-acetyl-D-glucosaminyl)2-(alpha-D-mannosyl)2-beta-D-mannosyl-diacetylchitobiosyl)-L-asparagine (protein) (MNXM6483)
Not balanced or not checked.
Compounds:
- UDP (MNXM1102128; chebi:58223), C9H11N2O12P2, charge -3, SMILES O=C1C=CN([C@@H]2O[C@H](COP(=O)([O-])OP(=O)([O-])[O-])[C@@H](O)[C@H]2O)C(=O)N1
- ((N-acetyl-D-glucosaminyl)3-(alpha-D-mannosyl)2-beta-D-mannosyl-diacetylchitobiosyl)-L-asparagine (protein) (MNXM9347; biggM:n3m2masn)
- UDP-N-acetyl-alpha-D-glucosamine (MNXM1104529; chebi:57705), C17H25N3O17P2, charge -2, SMILES CC(=O)N[C@H]1[C@@H](OP(=O)([O-])OP(=O)([O-])OC[C@H]2O[C@@H](N3C=CC(=O)NC3=O)[C@H](O)[C@@H]2O)O[C@H](CO)[C@@H](O)[C@@H]1O
- ((N-acetyl-D-glucosaminyl)2-(alpha-D-mannosyl)2-beta-D-mannosyl-diacetylchitobiosyl)-L-asparagine (protein) (MNXM6483; biggM:n2m2masn)

The same reaction in each source database:
- BiGG M13N4Tg (Alpha-1,3-mannosyl-glycoprotein 4-beta-N-acetylglucosaminyltransferase): H+ + ((N-acetyl-D-glucosaminyl)3-(alpha-D-mannosyl)2-beta-D-mannosyl-diacetylchitobiosyl)-L-asparagine (protein) + UDP C9H11N2O12P2 = ((N-acetyl-D-glucosaminyl)2-(alpha-D-mannosyl)2-beta-D-mannosyl-diacetylchitobiosyl)-L-asparagine (protein) + UDP-N-acetyl-D-glucosamine
